Organism: Methanococcus aeolicus (strain ATCC BAA-1280 / DSM 17508 / OCM 812 / Nankai-3)

Sub-pathway: NAD(+) from deamido-NAD(+) (ammonia route)
Step 1 of 1: NH(3)-dependent NAD(+) synthetase, gene nadE (Maeo_0662), UniProt A6UUS4, EC 6.3.1.5
  deamido-NAD(+) + NH4(+) + ATP = AMP + diphosphate + NAD(+) + H(+) [RHEA:21188]
  Function: Catalyzes the ATP-dependent amidation of deamido-NAD to form NAD. Uses ammonia as a nitrogen source.
  Evidence for the pathway: by sequence model

Sub-pathway: NAD(+) from nicotinamide D-ribonucleotide
Step 1 of 1: Nicotinamide-nucleotide adenylyltransferase, gene Maeo_0254, UniProt A6UTM2, EC 2.7.7.1
  beta-nicotinamide D-ribonucleotide + ATP + H(+) = diphosphate + NAD(+) [RHEA:21360]
  Location: Cytoplasm
  Evidence for the pathway: by sequence model

Sub-pathway: iminoaspartate from L-aspartate (dehydrogenase route)
Step 1 of 1: L-aspartate dehydrogenase, gene nadX (Maeo_0848), UniProt A6UVA8, EC 1.4.1.21
  L-aspartate + NADP(+) + H2O = oxaloacetate + NH4(+) + NADPH + H(+) [RHEA:11784]
  L-aspartate + NAD(+) + H2O = oxaloacetate + NH4(+) + NADH + H(+) [RHEA:11788]
  Evidence for the pathway: by sequence model

Pathway: NAD(+) biosynthesis (cofactor biosynthesis) in Methanococcus aeolicus (strain ATCC BAA-1280 / DSM 17508 / OCM 812 / Nankai-3).
